Candidate Homo sapiens genes, from OCR of the figure and alias matching: SOS1, SPRED2, SPRED1, NF1
Candidate Mus musculus genes, from OCR of the figure and alias matching: ras, Sos1, Spred2, Spred1, Nf1

Caption: Oncogenic KRAS engages an RSK1/NF1 pathway to inhibit WT RAS in pancreatic cancer cells. Schematics illustrating RSK1/NF1 interactions and known mechanisms of RSK1-mediated negative feedback on the RAS pathway. Mutant KRAS activates the RAF/MEK/ERK/RSK and PI3K/AKT pathways. Upon ERK activation, RSK1 transiently localizes to the membrane (). (A) In KRAS-mutant PDAC cells, RSK1 depends on MEK activity and NF1/SPRED2 expression to be recruited to the mutant-KRAS interactome on the membrane. Membrane-localized RSK1 negatively regulates RAS activation by inhibiting the RasGEF, SOS1, and activating the RasGAP, NF1. Compared to mutant RAS, WT RAS exhibits greater sensitivity to RasGEFs and RasGAPs; therefore, the RSK1-mediated negative feedback mechanism potently inhibits WT RAS but not mutant RAS. (B) Upon mutant Kras ablation, decreased SPRED2 expression and ERK-mediated RSK1 phosphoactivation disengages the negative feedback exerted on WT RAS by NF1/RSK1, thereby enabling RAS-addicted cells to survive.
Paper: Oncogenic KRAS engages an RSK1/NF1 pathway to inhibit wild-type RAS signaling in pancreatic cancer. Derek K. Cheng, et al. Proc Natl Acad Sci U S A. 2021 May 25;118(21):e2016904118. PMC8166058, F5
Pathway figure: Oncogenic KRAS engages an RSK1/NF1 pathway to inhibit wild-type RAS signaling in pancreatic cancer
